Organism: Escherichia coli O9:H4 (strain HS)

Sub-pathway: pyruvate and succinate semialdehyde from 4-hydroxyphenylacetate
Step 7 of 7: 4-hydroxy-2-oxo-heptane-1,7-dioate aldolase, gene hpcH (EcHS_A4579), UniProt A8A876, EC 4.1.2.52
  4-hydroxy-2-oxoheptanedioate = succinate semialdehyde + pyruvate [RHEA:25788]
  Cofactors: a divalent metal cation
  Function: Catalyzes the reversible retro-aldol cleavage of 4-hydroxy-2-ketoheptane-1,7-dioate (HKHD) to pyruvate and succinic semialdehyde.
  Evidence for the pathway: by sequence model

Pathway: 4-hydroxyphenylacetate degradation (aromatic compound metabolism) in Escherichia coli O9:H4 (strain HS).
